# SdaR - Vibrionales

Organism: Vibrionales
Source: RegPrecise 3
Regulator type: Transcription factor
Regulation mode: activator
Genomes: Vibrio vulnificus CMCP6 (2 genes); Vibrio parahaemolyticus RIMD 2210633 (2 genes); Vibrio cholerae O1 biovar eltor str. N16961 (2 genes); Photobacterium profundum SS9 (2 genes); Vibrio fischeri ES114 (2 genes); Vibrio salmonicida LFI1238 (2 genes); Vibrio harveyi ATCC BAA-1116 (1 genes)
Most common sites: AATTGTGCAGATGCACAAAA, TATTGTGCATTTGCACAATA, AATTGTGCATCTGCACAGTT, GATTGTGCAAATGCACAATT, ATTTGTGCAATTGCACAATG, CTTTGTGCATCTACACAATA

Regulated gene orthologs, most conserved first:
- garK (Glycerate kinase (EC 2.7.1.31)): 7 of 7 genomes (VV1_1654, VPA0117, VCA0903, PBPRA3190, VF_2157, VSAL_I2594, VIBHAR_06863)
- grtP (D-glycerate transporter, GntP family): 6 of 7 genomes (VV1_1655, VPA0116, VCA0904, PBPRA3189, VF_2156, VSAL_I2593)

Biological process: Glycerate utilization
Effector: D-glycerate
Regulator family: SdaR
